Measured equilibrium constants and enthalpies of enzyme-catalysed reactions
4-aminobutanoate(aq) + 2-oxoglutarate(aq) = 4-oxobutanoate(aq) + L-glutamate(aq)
  85VAN/SCH Method: chromatography and spectrophotometry.
  - K' 0.04, T 295.15 K, pH 8.5, rating C
4-aminobutanoate(aq) + 2-oxoglutarate(aq) = 4-oxobutanoate(aq) + L-glutamate(aq)
  72DUF/NEL Method: enzymatic assay.
  - K' 0.29, T 298.15 K, pH 8.5, rating B
4-aminobutanoate(aq) + 2-oxoglutarate(aq) = 4-oxobutanoate(aq) + L-glutamate(aq)
  79VAN/DEB Method: spectrophotometry and radioactivity.
  - K' 0.04, T 295.15 K, pH 8.5, rating B
4-aminobutanoate(aq) + 2-oxoglutarate(aq) = 4-oxobutanoate(aq) + L-glutamate(aq)
  Scott E.M.; Jakoby W.B.; J. Biol. Chem.; 234 932 (1959). Method: spectrophotometry. Buffer: pyrophosphate (0.1 mol dm-3).
  - K' 0.14, T 311.15 K, pH 8.1, rating C

Thermodynamics of the reactions of 4-aminobutyrate transaminase (EC 2.6.1.19), NIST TECRDB.